Organism: Homo sapiens

Function:
Receptor for the heterotrimeric lymphotoxin containing LTA and LTB, and for TNFS14/LIGHT. Promotes apoptosis via TRAF3 and TRAF5. May play a role in the development of lymphoid organs.

Enzyme or complex: Homodimeric complex LTBR (Tumor necrosis factor receptor superfamily member 3, LTBR, UniProt P36941)